Pathway figure: Icaritin induces cellular senescence by accumulating the ROS production and regulation of the Jak2/Stat3/p21 pathway in imatinib-resistant, chronic myeloid leukemia cells
Paper: Icaritin induces cellular senescence by accumulating the ROS production and regulation of the Jak2/Stat3/p21 pathway in imatinib-resistant, chronic myeloid leukemia cells. Shicong Zhu, et al. Am J Transl Res. 2021;13(8):8860-8872. PMC8430097, F6

Caption: A schematic summary of the signaling pathway underlying the senescence of the imatinib-resistant CML cells induced by icaritin. Icaritin can induce the senescence of imatinib-resistant K562R and BaF3/T315I cells, which is related to the accumulation of production of ROS and the inhibition of the JAK2/STAT3/p21 pathway.
